catecholamine biosynthesis

6 reactions in ModelSEED biochemistry, ordered through shared intermediates.

1. tyrosine 3-monooxygenase (rxn27400): O2 + L-Tyrosine + TETRA-H-BIOPTERIN => L-Dopa + 4alpha-hydroxy-5,6,7,8-tetrahydrobiopterin. EC 1.14.16.2
2. 3,4-Dihydroxy-L-phenylalanine carboxy-lyase (rxn01499): H+ + L-Dopa => CO2 + Dopamine. EC 4.1.1.25, 4.1.1.28
3. 3,4-dihydroxyphenetylamine,ascorbate:oxygen oxidoreductase (beta-hydroxylating) (rxn01839): O2 + L-Ascorbate + H+ + Dopamine => H2O + Dehydroascorbate + Arterenol. EC 1.14.17.1
4. S-Adenosyl-L-methionine:phenylethanolamine N-methyltransferase (rxn01837): S-Adenosyl-L-methionine + Arterenol <=> S-Adenosyl-homocysteine + H+ + L-Adrenaline. EC 2.1.1.28
5. unnamed reaction (rxn47244): O2 + L-Tyrosine + Tetrahydrobiopterin => L-Dopa + 4alpha-hydroxy-5,6,7,8-tetrahydrobiopterin. EC 1.14.16.2
6. unnamed reaction (rxn44513): H2O + Arterenol => O2 + L-Ascorbate + H+ + Dopamine

Classes: Hormone Biosynthesis